Curated chemical-gene interactions, Comparative Toxicogenomics Database
Organism: Mus musculus

Interactions in context:
- the compound promotes the reaction [Cyclic AMP results in increased expression of CYP11A1 mRNA] (PMID 28668616)
- the compound promotes the reaction [Cyclic AMP results in increased expression of FDX1 mRNA] (PMID 28668616)
- the compound inhibits the reaction [Lipopolysaccharides results in increased expression of NOS2 protein] (PMID 11500931)
- the compound inhibits the reaction [[Lipopolysaccharides results in increased expression of NOS2 protein] which results in increased chemical synthesis of Nitric Oxide] (PMID 11500931)
- the compound inhibits the reaction [Lipopolysaccharides results in increased expression of PTGS2 protein] (PMID 11500931)
- the compound promotes the reaction [Cyclic AMP results in increased expression of STAR mRNA] (PMID 28668616)

Effects on cell and tissue processes:
- the compound promotes the reaction [Cyclic AMP results in increased positive regulation of progesterone biosynthetic process], in Leydig Cells, Cell Line, Tumor (PMID 28668616)
- the compound promotes the reaction [Cyclic AMP results in increased positive regulation of transcription by RNA polymerase II], in Leydig Cells, Cell Line, Tumor (PMID 28668616)

Compound: quercetin pentaacetate (MeSH C435940)
